Pathway figure: Aryl-hydrocarbon Receptor (AhR) Signaling Pathway in Osteoclasts
Paper: The Role of Aryl-Hydrocarbon Receptor (AhR) in Osteoclast Differentiation and Function. Robin Park, et al. Cells. 2020 Oct;9(10):2294. PMC7602422, F1
Candidate Homo sapiens genes, from OCR of the figure and alias matching: AHR, ARNT, CYP1A2, SYK, NFATC1

Caption: Aryl-hydrocarbon Receptor (AhR) Signaling Pathway in Osteoclasts. AhR is localized in the cytoplasm in multiprotein complex including c-src and HSP90. Interaction with an agonist results in translocation of the complex to the nucleus. In complex with AhR nuclear translocator (ARNT), AhR controls gene transcription by binding dioxin-response elements (DRE)/ xenobiotic-responsive elements (XRE) containing genes. AhR signaling includes non-genomic pathways such as the release of c-src kinase with consequent target protein phosphorylation and AhR functioning as an E3 ubiquitin ligase. Such intracellular signaling mechanisms lead to either the activation or inhibition of osteoclast differentiation and function.
